EC 5.3.99.7: styrene-oxide isomerase

Other names: SOI
Class: Isomerases (EC 5.-.-.-) > Intramolecular oxidoreductases (EC 5.3.-.-) > Other intramolecular oxidoreductases (EC 5.3.99.-)
Reaction catalysed:
- styrene oxide = 2-phenylacetaldehyde
Rhea reactions: styrene oxide = 2-phenylacetaldehyde (RHEA:21604)
Comments:
- Highly specific.
Pathways recorded on its proteins:
- Aromatic compound metabolism (1)

Swiss-Prot proteins (1 in 1 organisms):
- Pseudomonas fluorescens: styC (O06836)
